AT2G46210, Fatty acid/sphingolipid desaturase (Arabidopsis thaliana)

Lipid-related gene in the LIPID MAPS Proteome Database (LMP010118). Gene ID 819228. UniProt Q3EBF7.

Synonyms: T3F17.14
Alternate names: Fatty acid/sphingolipid desaturase
EC Number: 1.14.19.4
Catalytic Activity: Phytosphinganine + reduced acceptor + O(2) = Delta(8)-phytosphingenine + acceptor + 2 H(2)O. {ECO:0000269 PubMed:22023480}.
Cofactor: Name=Fe cation; Xref=ChEBI:CHEBI:24875; Evidence={ECO:0000250};
Disruption Phenotype: No visible phenotype under normal growth conditions, but mutant plants show enhanced sensitivity to prolonged low-temperature exposure. {ECO:0000269 PubMed:22023480}.
Function: Plays a minor role as delta(8)-fatty-acid desaturase which introduces a double bond at the 8-position in 20-carbon fatty acids that have an existing delta-11 unsaturation. Involved in the biosynthesis of sphingolipids by catalyzing the formation of unsaturated sphongoid long-chain bases (LCB). This structural modification contributes to the quantitative partitioning of ceramides between the two major sphingolipid classes, glucosylceramides and glycosylinositolphosphoryl ceramides. Sphingolipids are important membrane components involved in environmental stress responses, such as resistance to chilling, and act as cell signaling molecules. {ECO:0000269 PubMed:22023480}.
Similarity: Belongs to the fatty acid desaturase family. {ECO:0000305}.
Similarity: Contains 1 cytochrome b5 heme-binding domain. {ECO:0000255 PROSITE-ProRule:PRU00279}.
Subcellular Location: Endoplasmic reticulum membrane {ECO:0000305 PubMed:22023480}; Multi-pass membrane protein {ECO:0000305}.
Tissue Specificity: Highly expressed in flowers and siliques. Expressed at low levels in roots, leaves and stems. {ECO:0000269 PubMed:22023480}.
BioCyc pathways: sphingolipid biosynthesis (plants)
Reactome pathways: alpha-linolenic acid (ALA) metabolism; alpha-linolenic (omega3) and linoleic (omega6) acid metabolism; Linoleic acid (LA) metabolism
GO function: heme binding (IEA); iron ion binding (IEA); oxidoreductase activity, acting on paired donors, with oxidation of a pair of donors resulting in the reduction of molecular oxygen to two molecules of water (IEA); sphingolipid delta-8 desaturase activity (IMP)
GO process: cellular response to cold (IMP); fatty acid biosynthetic process (IEA); sphingolipid biosynthetic process (IMP)
GO component: endoplasmic reticulum (IDA); integral component of membrane (IEA)
Domains: Cytochrome b5-like heme/steroid binding domain; Fatty acid desaturase, type 1; Fatty acid/sphingolipid desaturase